SPAST: innate immunity interactions
Curated in InnateDB. Organism: Homo sapiens.

SPAST interacts with ELAVL1 (physical association; SPAST rna). anti bait coimmunoprecipitation, epithelial cell, cervical cancer cell line, PMID 19322201